Transcription factor: insv (insensitive)
Species: Drosophila melanogaster
Database: DroID transcription factor to gene interactions

Targets from modENCODE-24-JAN-11 (2379):
shv, CG3104, Arl5, MED25, beat-Ia, vimar, CG30487, CG5273, Ndfip, ND-SGDH, Srrm1, Zn72D, CG6470, Chpf, Surf4, Nmda1, CG5888, FBgn0033356, Plod, Rip11, CG3735, Prosalpha1R, GILT3, RpS18, Mcm5,
CG6664, FBgn0038341, 14-3-3epsilon, Cdc42, cnn, Sh3beta, FBgn0003888, CG10147, Fur2, Ugt316A1, Vamp7, RpL37-1, CG2246, Mocs2B, CG6650, CG7059, HemK2, HDAC4, CG8441, ND-ASHI, CG4036, Spase22-23, mthl8, l(2)k05819, MESK2,
FBgn0052226, C3G, Dph1, wap, FBgn0261606, NTPase, DCTN6-p27, Gapvd1, metro, mRpL55, Trmt6, Klc, Als2, Pten, Drsl6, Scsalpha2, CG17597, CG12659, CG14966, AP-2mu, Pk34A, CG5828, sim, CG5098, Fim,
nAChRbeta2, Kap-alpha1, caps, rin, Nt5a, cav, CG10366, MagR, CG2889, RagA-B, mus304, Uev1A, ana3, alpha-Man-Ia, Sans, Pex16, CG5961, Rab23, Bgb, nemy, Dys, sqh, PyK, Obp19c, CG5521,
Bulli, CG12974, DUBAI, Ssdp, CG6484, SuUR, dmrt93B, CG1677, mRpL40, aru, dar1, ps, Rack1, aos, PCNA, Nadk1a, chm, CG6178, Act5C, FBgn0031842, crq, PGRP-LC, mRpL3, lectin-46Ca, CG34454,
Fitm, CG3902, Svip, hep, CG14194, Sec31, ct, Cpr60D, Cortactin, or, par-6, Pomp, Elp2, Rpn1, Vps33B, Ank2, CG34417, CG4593, CG14244, CG5386, RpS5a, Kif3C, HERC2, AP-1gamma, Sec61alpha,
Srp72, NHP2, sordd1, Noc3, Rbm13, PIG-T, Msh6, Nup93-1, sotv, CG2887, Bdp1, mRpL27, Hs6st, LanA, CG4382, l(2)34Fc, LanB2, e(y)3, mldr, Hira, nito, FBgn0021818, CG1523, CG14995, Git,
CG7694, opm, Hr39, CG8281, Ugt302C1, vir, Rcd1, Ssl1, alpha-Man-IIa, Agpat3, Chchd2, GCC185, CG9992, CG9917, Pez, bun, CG11629, sens-2, Inx3, loco, CG8944, GILT1, CG14985, mRpL38, PNPase,
SoYb, Dlic, mid, Shrm, CG17570, yellow-e3, CR31958, Uch, Acbp1, mAcon1, plu, CG8272, Actn3, Alp12, pdm2, Vps15, RhoGAP68F, Rtf1, Hat1, Kdm4B, CG30389, CG31517, CG5731, FBgn0029082, Cpsf6,
CG7065, CG11178, CG30178, CG18731, Pdcd4, dpn, Nin, RpL6, CG17544, Hsp110, CG3294, Camp, asrij, CG13192, mdy, BORCS7, Rbfox1, Usp30, CG7914, CG9331, trx, Rac1, Rpt3, SWIP, Suv3,
Pldn, ball, gkt, CG31612, eIF2Bepsilon, CG9922, mld, Graf, Ho, Xe7, CG13454, Ns2, Prat, Tango2, AIF, BOD1, CG13551, CG1637, HIPP1, CG10734, ovo, CG45263, CG34174, CG33463, Vps24,
CG34117, CG15336, Cog1, CG7849, trio, Rbpn-5, AspRS, bsk, CG10936, CG32638, Arp6, Sumo, ksh, RhoGAP92B, JMJD7, CG13326, PolQ, CG7453, gol, FBgn0028665, mTTF, CG31145, CG14100, Taldo, CG7656,
sti, chas, Usp20-33, Arl4, CG33111, Corp, sas, yps, Alh, Ptpmeg, CG31111, noi, CG6788, CG34007, Rcd4, nolo, Fer3HCH, Coq2, daw, BORCS6, ghi, CG14969, CG9003, Manf, CG15546,
CG6282, nub, jar, glec, CG30380, Smyd5, Tsp97E, Zw, heca, Hrb98DE, CG8833, CG8372, MRP, Taz, CG18749, Prim1, CG7639, CG2865, Irbp18, CG16964, Nop60B, CG14440, CG15471, CG12896, Taf5,
FoxK, Bap170, CG33752, SCCRO4, CG13380, rg, Idgf2, rau, Nca, mRpL18, CYLD, hang, spir, dpr1, bys, ewg, ci, CG4360, CG18476, Rad1, CG1463, CG15047, HisRS, Atg18b, CG14818,
Pgant9, cni, fipi, Ncoa6, LSm-4, Hrd3, CG2841, CG34308, flw, Trmt61, CG11300, CG33474, sd, HGTX, Coq4, CG8785, ago, blw, CG3032, His4r, Amun, FBgn0005592, CG12948, CG42724, ens,
CG42488, Nemp, Cpsf100, CG5916, nudC, TAF1C-like, sofe, Lmpt, Nfs1, CG32202, CG4709, crol, lncRNA:CR32582, Antp, CG5439, CG10068, tara, dgt4, Ald2, Cyp12d1-d, ZnT41F, Cox11, Mpp6, Ubi-p63E, Tmep,
CG15602, CG10222, Tes, Hsp70Bb, Trxr1, Spx, CG17002, Bsg, egl, Vps16B, 5PtaseI, DnaJ-H, Pp4-19C, CG16952, mRpL43, endos, ATPsyndelta, CG2617, CG15390, CG2540, clu, Fpgs1, Ggamma1, Tmx3, rdgB,
pnt, Ypel, CG5225, CG4174, galla-1, imd, Nurf-38, PIP82, nst, Cals, Jon65Ai, CSN8, CG6565, Sugb, CG6707, Itpr, pho, Gprk2, CG34348, mRpL11, MESR6, Vha16-1, fzr, Tep3, CG1416,
Rab11, Pph13, Usp14, BthD, CG3253, RpS26, CG15362, CG12811, CG2260, CG12877, abs, Ama, CG1647, sordd2, FBgn0041161, chif, Decay, Zir, CG4678, FBgn0016700, ppk19, PPP4R2r, Hap40, cert, Rfx,
mRpL22, CG11263, ap, Nup35, ouib, CG10462, ctp, Nt5c, shd, Ir7f, CG13398, beat-Ib, Dyb, E(spl)m7-HLH, Gle1, nclb, sno, gw, pico, unk, CG31709, LeuRS-m, pdgy, Nadk2, HPS1,
Chro, lncRNA:CR9162, EMC8-9, Cdk4, Dtwd2, CG12237, PIG-P, CG11807, Fdh, CG34126, CG10804, FBgn0003732, Dpit47, Ptth, RpL26, CG5986, CG1785, Ubc10, nSyb, CG42258, Acat1, Gbeta5, hyx, Wdr24, Son,
Moe, CAH3, atl, RpS25, brat, CG12822, wam, Tsr1, XNP, Ugt49C1, CG33172, CG5757, beta4GalNAcTB, CG2931, REPTOR, Nrt, mgl, papi, snz, CG9636, CG12470, Hao, bol, CG14042, CRMP,
Npc1a, WRNexo, CG16711, ClpP, garz, EndoG, Gdi, Oatp74D, Rpp25, Pgant2, mop, hebe, Polr3F, mRpS21, CG11756, Tango14, CG8617, pug, vap, Pgam5, FBgn0013984, gammaTub37C, prtp, Membrin, Fhos,
ana2, CG3223, Dhc64C, CG32104, Csk, tant, Obp99a, Golgin97, CG1142, alpha-Est1, PpV, Pex1, Art3, Prosalpha1, kst, mbf1, Orp8, Rtel1, CG3552, CG1663, pzg, tw, CG18343, FipoQ, CR10102,
CG15456, eIF2Bgamma, sn, POSH, Abd-B, Hmt-1, CG44774, CG8765, ND-30, CG13560, Sec16, CG15211, Wsck, Ets97D, tefu, E(spl)mdelta-HLH, CycE, Ant2, CG32176, CG13601, CG4294, lin-28, Lk6, CG31523, CG10026,
Cul2, CG31219, cmet, yellow-f2, Nrx-IV, CG4041, Polr3A, Remo, Diedel, mRpS6, CG13365, CG15011, CG6191, Polr3D, Snrk, dtn, bon, scrib, CG8159, Syt7, Cse1, FBgn0032340, L2HGDH, orion, Chmp1,
Jon74E, Cpr49Aa, Su(H), Amy-p, Ptip, Ntan1, puml, CG18765, aPKC, CG4679, Atpalpha, spidey, CG8613, Gale, Tomosyn, Klp31E, FBgn0033342, Ulp1, mus301, CG14834, Dcr-2, CG13760, CG18418, pds5, Rpn5,
Prp16, cic, ND-B18, CG8642, hdly, Rx, fz4, CG13430, CG7988, Mnt, CkIIalpha-i1, cactin, su(Hw), eIF5, ND-B17.2, CG17097, Qtzl, whd, CG8728, CG3919, CG1965, CG2182, CG7556, egh, Ankle2,
CG12384, Fit1, mas, Ssadh, Mettl2, Pef, Cht4, sni, CG13038, Sirt2, HDAC3, eIF4G2, CG8004, CG33325, Cam, dikar, CG5445, Akap200, Ssb-c31a, Lst8, Grx5, FBgn0037636, Sc2, Sec63, crc,
Rab3GAP1, CG6785, mi, qin, Pax, Rpt4, FBgn0261548, CG13850, YME1L, Syx16, Arp2, ebd1, rogdi, mei-W68, CG8892, CG5989, sws, exd, Cyp318a1, CG3634, Grasp65, UGP, Pisd, CG7222, Tsp29Fb,
Etl1, wun, Elys, CG5290, bai, Gyc76C, CG32767, CG11112, Prx6c, Obp84a, Swt1, Bruce, beta-Spec, p130CAS, Dh44, Fkbp14, Xpd, CG8839, tun, hts, MrgBP, Ice1, CG32075, rumi, toc,
CG5087, CG34288, CG1407, PMCA, Larp4B, CG11267, wdb, Fer1, Septin4, Taf13, GATAd, Bub1, ATPsynF, CG2614, Nf-YB, CG11858, pins, Tfb5, TppII, Vti1a, CG12547, sesB, CG17841, CG14135, CG15629,
CG16903, Rnf11, RpL7A, Sec61gamma, CG1640, Pus1, CG5355, Wdr37, Irp-1B, CG33722, Task7, CG33643, CG7600, CG10413, Asator, CG14441, Tcs5, Hr78, CG5800, CG10802, CG42556, Gr97a, CG5180, Gnptab, p38a,
CG4927, CG4611, Pgant4, FBgn0259247, lab, gfzf, CG13218, CG17977, Urm1, Teh1, Cftr, CSN4, Sgs4, p38b, Septin2, CG7668, Prosalpha4, mnb, hrg, CG42271, CSN7, CG42340, Tnks, CG8323, CG2082,
stai, CG12129, alc, Eip78C, Pop5, pan, CG3156, ACOX1, AnxB9, Nadsyn, Cat, PEK, flfl, Adck5, by, Tsp42Ee, FBgn0019948, Sema1b, CG14646, CG5885, Sgt1, Rab9, Kdm5, MTA1-like, CG6310,
AspRS-m, cm, CG4598, pira, CG32813, CG31542, CG7183, FBgn0086901, CG9986, RpS4, LysRS, wol, CG4025, Obp99c, CG30016, fy, Slh, CG42342, Lerp, pav, CG30271, CG17260, ATPsynD, dlg1, CG14511,
CG11099, tou, CG14879, Acyp, CG6044, fs(2)ltoPP43, scu, Nuak, Ufd1, RhoGDI, CG7728, CG34404, ttv, onecut, g, CG34213, cana, GCS2alpha, SMSr, CG7985, Ugt36A1, mRpL2, FBgn0259700, vnc, Trf4-1,
Grip71, dia, LSm1, CG31635, CG11655, CG43867, Polr2I, Taf4, cin, SH3PX1, PSMG1, CG6834, SCaMC, dx, EMC2A, Targ2, msn, Tsp42Ed, Cdk12, MICAL-like, fand, Hsp68, CG17959, CG16721, Ada3,
CG1703, CG32573, CG3548, CG5886, HnRNP-K, Snapin, Daao1, schlank, Pih1D1, Fur1, DPCoAC, mthl9, Pgm2a, eIF3j, Pdrg1, Pex12, eRF1, Art4, CG15296, Aven, GstZ1, TfIIB, Mrtf, erm, CG6294,
Drak, CG42391, CG9853, CG14717, wgn, p24-2, CIAPIN1, dbe, RpS21, Stam, PpD3, san, brun, Lnpk, CG31495, Pmi, RpLP0-like, Spred, CG33695, Taf12, qm, CG6761, Exo84, CG33644, dos,
ric8a, fru, CG6051, CG9674, CG14352, pea, trbd, Wdr33, CG31789, Nadk1b, Sps2, CG34250, Rtnl1, Uba2, CBP, FBgn0037010, CG12379, Abl, CG1738, CG13392, Oda, Mat1, form3, CG7227, vari,
CG12986, MTF-1, HtrA2, CG4462, l(3)72Dn, Hsc70-4, fng, RpL34a, sgl, FBgn0031912, CG32590, mus101, alph, Su(Tpl), msd5, D19B, CG17327, CG7218, E(spl)m3-HLH, CG42788, lncRNA:CR13130, Hmgcr, Papst2, Not1, trh,
CG11122, Ercc1, CG6006, mbm, CG8677, eIF2Bbeta, Ppcdc, timeout, CG12991, tsu, pnr, CG15356, Meltrin, Mrp4, e(r), Prosap, Cpr49Ab, emb, CG18262, msk, CG30103, SMC1, CG42637, FBgn0086899, Rpn7,
Samtor, CG8128, Lrch, spin, Obp47b, kmr, CtsL4, Myt1, Nmnat, CG1764, Ranbp21, bib, CG13482, IntS12, caup, FBgn0032276, mRpL34, GCS1, Sws1, FBgn0267912, CG2528, alphaTub84D, O-fut1, CG33775, AP-1mu,
nocte, Sema2a, FBgn0035987, CG4230, sm, Droj2, sol, Gga, Ythdf, CG14384, CG11961, KLHL18, CG16717, CG12236, Dpm3, mr, Aduk, CG32679, sll, Sf3b3, Uros1, Rpn9, CG9008, EndoB, mRF1,
CAH7, neur, CG11825, nvy, for, DCTN2-p50, PVRAP, Stt3A, MAPk-Ak2, kis, CG4942, tay, Ctr1B, dpr14, jvl, Men-b, Nup98-96, yrt, spen, CG2698, Pex14, ara, Kua, CG3505, CG8407,
CG14074, Galphaf, IntS11, CG5819, dnd, CG17574, Pdk1, CG13403, Oga, pigeon, CDK2AP1, p47, Elp1, CG4970, swa, DJ-1alpha, Plc21C, Tsp26A, Tom, Mocs1, CG43658, LysB, CG13056, SrpRbeta, CG16812,
CG10011, amos, Acadvl, CG10098, LanB1, Sardh, CG2909, Pink1, CG5327, Kap-alpha3, Nup358, Ubc4, CG14052, Klp10A, RpL8, Ptp10D, Kdsr, Cip4, mats, CG12769, RtGEF, dpr5, tth, rictor, FBgn0031781,
CG9231, CG4049, CG7083, CG11134, bves, PNUTS, Tom7, Hgsnat, CAH5, CG2129, APP-BP1, Fas2, fend, Rfk, VhaAC45, Swip-1, Nek2, CG9915, CG17065, Fer2LCH, RabX1, CG12081, Tsp39D, CG11113, att-ORFB,
Cul1, CG2186, Rtnl2, CG11414, CenG1A, MED27, mav, fwe, Trl, mlt, Ptpmeg2, CG1622, Rab3, CG11590, SP555, CG7840, gcl, CG11085, sktl, mthl1, CG13126, CG9328, Gld2, CG2608, CG2162,
CG10418, mew, CG14186, CG13671, Xrp1, ab, FBgn0260388, Drep2, Pkc98E, E(spl)m5-HLH, opa, drl, fry, CG8841, DZIP1, Snap24, CG12159, Rheb, RhoGAP93B, CG4820, fne, Ide, AsnRS, pbl, mRpL13,
CCT7, CCT6, phol, Wdr59, Adar, Caper, CG3609, Ent2, Scgalpha, heix, rdgA, Art1, CG5515, CG12301, CG42553, Arf4, GluRS-m, CG33679, CG15728, cal1, Hsc70-5, mri, PIG-L, CG7029, pasi2,
CG34231, Ahcy, mRpS18A, CSN3, CG5033, Agpat4, FBgn0262720, Magi, FBgn0033466, CanB, Non2, CG11722, lncRNA:CR32027, CG9948, fal, CG4596, CG10927, mdu, CG18273, CG5805, FBgn0259234, CG11168, Mtpalpha, mex1, Nup58,
Crag, Oatp30B, roq, CG33791, CG12698, CG15742, CG17328, Hsp70Bbb, CG9953, CG3065, CG12402, CG3163, CG14315, CG3534, mRpL41, homer, Phb1, CG6923, APC4, Pex6, lbl, TyrRS, CG31550, Alg9, eIF3m,
CG6685, c11.1, GstT4, Hexim, Cdc16, UQCR-6.4, vg, Atg10, Slu7, SCCRO3, cdi, Tep2, Rab30, mRpS23, Prosalpha5, CG6966, Unc-76, Surf1, CG4338, eIF2Bdelta, Gs2, Uqcc1, Mi-2, stumps, Deaf1,
E(spl)m8-HLH, Mrgn1, Cbp20, CG30183, Ssu72, Sik3, CG17207, CG14442, Su(z)2, CG9921, hng3, RpL34b, frc, CG13059, CG11456, yuri, Dyrk3, Lac, SAK, pum, CG42671, RAF2, FBgn0035416, Sema2b, dgt1,
CG33158, CG8249, Cdc14, stwl, fln, Mbs, nan, kdn, Rcc1, Dp1, Fbxl4, Hsp70Bc, Chc, mth, qkr54B, CG11555, CG17266, CG31121, mod, TMEM216, Srp54, CG12780, HipHop, CG4045, CG10939,
bero, CG5068, lva, mspo, Atg6, CG3961, hop, CG42554, orb, SNF4Agamma, fray, yl, CG8478, Saf6, CG3777, CG10324, RhoGAP71E, unc-5, FBgn0262735, Ir7g, CG32579, FBgn0053199, Gycalpha99B, DIP1, Nab2,
Ack-like, CG4455, CG2310, Fkbp59, Ate1, AnxB11, l(2)k01209, tej, E2f1, Akt, Rh4, Rtc1, CG42561, hiro, Trmt112, if, CG32276, retn, tamo, r, Ctl2, Orc2, ssh, aay, CG8188,
CG3603, Abi, Rbp9, mRpL39, CG12341, CG10283, Cds, mrn, CG5323, PDZ-GEF, CG31815, Rhau, Srp19, CG6299, CG13014, CG3719, FER, CG4293, D19A, ClpX, Pcf11, Kpc2, CG8929, cl, numb,
CG3529, CG7369, Glut4EF, Faf2, CG13625, CG12104, rtv, RpL41, CG13698, lace, CG31955, CG4022, CG6073, Ski6, RN-tre, zf30C, CG12491, Dpy-30L1, CG8861, Noa36, CG1907, FBgn0262742, eIF3d1, l(3)L1231, CG15099,
SerRS, Glg1, pkaap, Rel, Mad1, Orai, CG8187, SamDC, MED8, CstF64, Mad, CG34376, stck, ACC, peb, Nup188, eff, CG9330, Mcm2, CG4972, CG2150, Keap1, CG6674, Tim10, Dlg5,
Apc, alpha-PheRS, TfIIS, CG10979, CG4239, CG15717, CG33253, Mppe, Fer3, Ilk, Ptp61F, BRWD3, insb, Trp1, wntD, CG2767, Hmbs, Trx2, Crtc, CG11069, Hus1-like, CG9951, CG18170, SPoCk, roh,
CG34054, CaBP1, CG10492, gus, larp, CG2059, Vha36-1, CG34228, Nup44A, tacc, CG14683, l(1)G0020, Wee1, Drsl1, CG6094, CG14710, Aef1, Gr28b, Vsp37A, wake, RpL18, Myo31DF, Pi4KIIalpha, ex, cpa,
pyd, Pfrx, CG7488, Dus2, spg, Pbp95, ND-75, CG5532, bs, Obp19d, Tis11, side-V, Gbeta76C, sob, Cap-G, CG1146, CG34302, FBgn0033059, eas, SCAP, CG6428, Ugalt, eIF4A, Rgl, Ac76E,
pk, tkv, AlaRS-m, CG13373, ChT, CG6144, CG18744, lncRNA:CR34044, Cp190, Eo, Fbl6, Ptr, Ufd4, CCT3, Pcd, ix, CG15812, Ubc6, Scamp, Naa60, CG2818, ND-49, Pis, lig, CG8321,
Evi5, out, hzg, Dad, CG32036, lin, step, Spc105R, FBgn0022246, Paip2, Kots, Prip, ScpX, CG42353, eEF1alpha2, sloth1, Dsp1, S1P, CG13917, Sema1a, tko, CG15814, a10, Axs, CG4702,
babo, RhoBTB, pasi1, Pgant5, mRpS26, Ebp, pst, Arv1, Hacd2, slv, PGRP-LD, aurA, PTPMT1, ppk27, smid, CG32971, Kap3, Sec23, Tmf, CG14545, Aldh-III, Atg17, CG9784, Lamtor5, Uba1,
CG9166, Sar1, NKAIN, CG10051, Rbbp5, Atac3, Cbl, RtcB, Esyt2, CG31917, CG11151, lobo, chk, chinmo, Sap130, CG2004, crp, wls, spri, CG32939, Prx6b, CG6978, Indy, CG18190, CHMP2B,
CG12133, cib, Rox8, Spt6, CG9406, CG1824, CG2247, Coa8, CG31717, Usp12-46, Scr, jagn, sfl, twf, NSD, Piezo, Grip91, Prdm13, alien, Neos, Stat92E, Ip6k, Pli, AlaRS, CG15514,
Rrp46, CG34296, CG7484, Cad74A, CROT, lms, psidin, Vps8, CG13895, Lim1, RhoGEF3, CG30379, B-H2, l(3)neo38, pod1, CG9205, feo, chic, M6, nudE, CG10561, CG4390, CG14671, Sas-4, CG8360,
IntS6, CG15312, Ube3a, mtgo, FBgn0000054, CG6171, Brd, mub, scaf6, CG4660, CLS, bic, Fibp, CG10053, Mob2, Nmdmc, Arp3, Sfp65A, CG18661, CG8565, mbc, Nubp2, CG2211, Mic26-27, CG18766,
Usp2, Scm, Caf1-180, grsm, 128up, Obp28a, CG14647, Tim8, Drsl5, SkpB, fzy, Prp31, CG13896, Cpr, cv-2, aus, FBgn0004009, CG31715, CG32564, lqfR, CG7582, rod, Zfrp8, ZnT86D, CG12725,
Nup205, CG5504, HP1D3csd, ENGase, Dci, CG8952, Fit2, Nox, FBgn0003328, CG10600, CG11052, Rab40, CG10959, Sfxn2, gammaCOP, nom, RnrS, sls, PolH, CG9825, uzip, Tak1, Pdk, SMC2, l(1)10Bb,
HLH54F, RhoGAPp190, Mks1, Rme-8, Actbeta, CG10512, UbcE2H, CG14104, CG8635, sr, CG8788, CG30291, oaf, CG10581, rols, HPS4, Pyroxd1, HSPC300, CG11674, CG7220, ncd, CCT5, sturkopf, Atet, CG11882,
Inx2, RasGAP1, Cdk5alpha, Socs16D, spdi, pygo, krz, CG10747, CG14435, CG4497, Fatp3, E2f2, Gdap1, kat80, RanBPM, t, Liprin-alpha, mbl, CG32812, Surf6, repo, l(3)76BDm, mam, barr, PH4alphaEFB,
Epg5, ADD1, barc, eIF3k, Phf7, mRpS17, l(3)04053, CG3184, CG2991, Pig1, CG11248, siz, CG31021, CG30414, tweek, CG31460, CG4911, kay, grh, CG10904, RpLP2, mwh, CG8079, Targ1, CG10602,
CG3356, CG7884, Fancm, CG30015, enc, Lim3, Mur29B, osi, Trap1, CG6678, Hrb27C, subdued, Pp2A-29B, Rab4, CG7049, dco, Kr-h1, CG15040, CG12112, DCTN1-p150, Cyp301a1, Gfat2, CoRest, Hcs, La,
CG10984, FBgn0263131, Naa40, Ir31a, Pxt, CLIP-190, CG30349, RpS16, Dronc, CG44838, Gmppa, asl, Asx, Src64B, TTLL12, CG7382, dob, EMC3, Spc25, EcR, ey, AcCoAS, CG33177, TORIP, CG31515,
CG9411, CG9416, CG18787, ben, robo1, CG32625, CG34273, Desat1, bbg, wun2, asf1, Ccdc114, CG30484, CG10435, vib, Gclc, CG31626, Ocrl, Tnpo-SR, MICU1, Mis12, lbe, Jupiter, ttk, RASSF8,
FBgn0026753, cpb, HP5, SNRPG, Archease, CG10286, raskol, Nsun2, Eip75B, bsd, Rcd-1, Lis-1, Pak, MBD-like, FBgn0028336, Pms2, PGRP-LE, trsn, Cerk, GramD1B, FBgn0038220, Mer, spi, Vinc, FBgn0015324,
Sting, CG8173, hiw, mor, shtd, CG17768, shg, bdg, gish, CG13287, par-1, CG5116, Alg10, Arpc5, mRpS28, GEFmeso, ValRS, rdx, RpS6, LRR, Spt7, Diap1, C1GalTA, CG1309, pxb,
CG11970, Vps26, Btk, lncRNA:CR32111, CG11307, CG42455, PIG-K, pcm, RpS17, Cyp1, CG33969, Hecw, RpS8, GLS, CG7536, Polr3C, capt, eEF1gamma, Hsp60A, ck, sick, Pino, chn, sloth2, Dhrs4,
Srp54k, CG3565, dmt, row, WASp, sut1, CG18853, CG34316, CG15743, CG3918, Vps2, Sirt1, yem, CG13085, Prosalpha6, cmpy, Fer2, CHES-1-like, CG10077, Snx3, FBgn0014002, Cog4, lic, CG1789, Mondo,
THADA, kuk, shi, Tfb1, NANS, mRpS31, CG14655, CG18789, wds, CG14252, sky, exu, Galk, Vha55, CG8289, CG34116, dpr2, CG8679, Tm1, Tmem18, Setx, RnrL, CG9044, Cenp-C, Dg,
tey, CG13058, babos, Hsl, ohgt, CG3448, mtTFB2, CG10431, Prosbeta2, CG5004, ss, CG15042, foxo, lz, akirin, CG31301, CG40298, Hyls1, Acat2, rgr, CG14400, Acsl, RPA1, Gen, Vav,
Mef2, CG5245, 14-3-3zeta, mtd, CG12746, CG4853, obst-B, CG10674, nesd, l(1)G0289, aurB, tsh, Fili, Sox21b, CG5727, CG32772, CG7987, CG30095, twi, CG7879, CkIIalpha-i3, His2Av, ced-6, Elba2, pit,
Su(var)205, Eph, Ccdc58, CysRS-m, ath, CG7646, hppy, wrd, Drat, Herc4, CG31224, Balat, CG4238, Krn, put, smg, CG42562, pio, CG13228, Clic, E(spl)m2-BFM, Sbf, Cyp12d1-p, Nup153, x16,
CG32795, CG1105, CG13930, CG8149, Vdup1, SmD3, CG3281, CG43367, FBgn0265434, CG12818, Atg1, Psf3, CG8206, CG13148, Rnf146, beta3GalTII, Nhe3, Phb2, Clbn, Cirl, Mgat4a, Pgi, mts, Moca-cyp, Pp2B-14D,
CG17568, Polr1D, twin, CG6497, CG3556, CG1812, Pask, Syngr, CG31560, bin3, ca, ArfGAP1, CG10543, nuf, CG13898, RpL29, MFS14, AdamTS-B, fax, lok, H15, CG14621, vsg, CG5377, Daxx,
ND-18, ND-MNLL, CG1227, CG4860, Drp1, Cul6, GILT2, Pglym78, CG11679, ssp3, sp3, insv, svp, FBgn0051556, comt, mRpS10, eIF3l, beg, CG7156, Tsen34, CG6885, Septin5, CG32447, Mtr3, CG42699,
CG14641, GPHR, E(spl)m4-BFM, phr6-4, CG33144, CG8306, CG7386, gro, r-l, Fmr1, Nup43, CG15888, klar, Nop56, Rsbp15, CG7420, fdl, CG9391, CG5641, CG10731, Sgf29, CG8132, tral, Gba1b, EMC5,
Nf1, CG6420, Ciao1, CAHbeta, Pp1-87B, Rala, Obp56h, Prp3, lilli, Marf, Rab8, CG9426, Tret1-1, Fadd, bchs, CG8726, CG7518, CG8468, Cpsf160, Cyt-c1, tra, msb1l, CG1575, elm, CG1578,
coro, CG3652, CG15160, Ctr9, Sfmbt, CG8531, Vha100-2, Obp99b, GstE14, Cks85A, ND-MWFE, AGO1, Fer1HCH, Use1, CG31115, PCNA2, CG42239, CG13751, CG6325, Flo2, stac, ham, Drsl4, Ndc80, CG2258,
csw, RpS15, CG4631, Arc2
